Relations of Homo sapiens CYBB in HumanCyc, through Pathway Commons
The pairs below are inferred automatically from reactions and complexes. Any citations are for those, not for the pair itself.

CYBB catalyses a step that follows the step catalysed by DNM1; DNM1L; DNM2; DNM3; LHPP; LSG1; MTG1; NADK [PMID 11594753]; NAXD [PMID 21994945]; NNT [PMID 10673423]; NTPCR [PMID 17291528]; PPA1; PPA2; PRUNE1.
CYBB catalyses a step that precedes the step catalysed by CAT [PMID 10666617, 12872997]; EPX; GPX1 [PMID 5549561, 8204670]; GPX2 [PMID 8428933]; GPX3 [PMID 3619451, 3668526]; GPX5; GPX6; GPX7 [PMID 22157330]; GPX8; LPO; PRDX1; PRDX2; PXDN; PXDNL; TPO.
CYBB controls consumption of NAD(P)H; dioxygen [PMID 166094, 1660188, 1763037, 8089108, 9804763, 10029572 and 30 more]; hydron.
CYBB controls production of hydrogen peroxide.